FnrN regulon
Roseovarius sp. 217, RegPrecise 3

Biological process: Oxidative stress response; Nitrogen fixation
Effector: Oxygen
Regulator family: CRP
Regulator locus tag: ROS217_12216
Regulog: FnrN - Rhodobacterales
Regulator type: Transcription factor
Regulation mode: activator (repressor)
Size: 19 genes in 9 operons
Method: comparative genomics reconstruction; positions are relative to the first gene's start codon

Regulated operons:
- uspA. Sites: TCCTTGATCTGTGTCAAAAC at -111 (score 5.4); CGTTTGATCCGCGTCAAGGC at -79 (score 5.4). Genes: uspA (ROS217_12221): Predicted universal stress protein UspA.
- fnrN. Site: GCTTTGATTTAGATCAACCG at -53 (score 5.3). Genes: fnrN (ROS217_12216): Nitrogen fixation and oxygen response transcriptional regulator FnrN, Crp family.
- hemA. Site: GACTTGACCCAAGTCAAGGA at -168 (score 5.2). Genes: hemA (ROS217_21737): 5-aminolevulinate synthase (EC 2.3.1.37).
- ccoG-ccoH-ccoI-ccoS. Site: AATTTGATGCAGGTCAAAGC at -73 (score 5.5). Genes: ccoG (ROS217_12261): Type cbb3 cytochrome oxidase biogenesis protein CcoG, involved in Cu oxidation; ccoH (ROS217_12266): Type cbb3 cytochrome oxidase biogenesis protein CcoH; ccoI (ROS217_12271): Type cbb3 cytochrome oxidase biogenesis protein CcoI; Copper-translocating P-type ATPase (EC 3.6.3.4); ccoS (ROS217_12276): Type cbb3 cytochrome oxidase biogenesis protein CcoS, involved in heme b insertion.
- ccoN-ccoO-ccoQ-ccoP. Sites: GCCTTGACGCGGATCAAACG at -143 (score 5.4); GTTTTGACACAGATCAAGGA at -111 (score 5.4). Genes: ccoN (ROS217_12226): Cytochrome c oxidase subunit CcoN (EC 1.9.3.1); ccoO (ROS217_12231): Cytochrome c oxidase subunit CcoO (EC 1.9.3.1); ccoQ (ROS217_12236): Cytochrome c oxidase subunit CcoQ (EC 1.9.3.1); ccoP (ROS217_12241): Cytochrome c oxidase subunit CcoP (EC 1.9.3.1).
- ompW. Site: AACTTGACCCAAATCAATGT at -75 (score 5.2). Genes: ompW (ROS217_20807): Outer membrane protein W precursor.
- hemN. Site: CGGTTGATCTAAATCAAAGC at -51 (score 5.3). Genes: hemN (ROS217_12211): Coproporphyrinogen III oxidase, oxygen-independent (EC 1.3.99.22).
- ctaD. Site: TCTTTGATCTGCATCAATTT at -128 (score 5.4). Genes: ctaD (ROS217_15111): Cytochrome c oxidase polypeptide I (EC 1.9.3.1).
- ctaC-ctaB-ctaX-ctaG-ctaE. Site: AATTTGATTTAAATCAAAAA at -219 (score 5.2). Genes: ctaC (ROS217_04445): Cytochrome c oxidase polypeptide II (EC 1.9.3.1); ctaB (ROS217_04440): Heme O synthase, protoheme IX farnesyltransferase (EC 2.5.1.-) COX10-CtaB; ctaX (ROS217_04435): Hypothetical protein in cta gene cluster; ctaG (ROS217_04430): Cytochrome oxidase biogenesis protein Cox11-CtaG, copper delivery to Cox1; ctaE (ROS217_04425): Cytochrome c oxidase polypeptide III (EC 1.9.3.1).
